# References for The Polysulfone Ultrafiltration Membrane (PUM) Family (TC 1.D.264)

Elhamarnah, Y., H. Qiblawey, and M. Nasser. (2024). Synergistic effects of deep eutectic solvents on the morphology and performance of polysulfone ultrafiltration membranes. J Environ Manage 370: 122920. [Epub: Ahead of Print] 39418711